precorrin-8X methylmutase (EC 5.4.99.61): catalytic mechanism

Precorrin-8x methyl mutase (CobH) catalyses the migration of a methyl group attached to C-11 of the substrate, precorrin-8x, to the adjacent C-12 to give the product hydrogenobyrinic acid (HBA).This is a step in the aerobic biosynthesis of the corrin macrocycle of vitamin B12.
Reference protein: Precorrin-8X methylmutase, cobH (P21638) of Sinorhizobium sp
Reaction: precorrin-8X(7-) (CHEBI:58581) => hydrogenobyrinate(4-) (CHEBI:77873)

Mechanism proposal 1 (rating 3 of 3): CobH is one of a few known enzymes that catalyse pericyclic reactions. His 43 protonates the nitrogen of the pyrrolenine C ring of precorrin-8x, which triggers a suprafacial [1,5]-sigmatropic rearrangement; the methyl group passes from C-11 to C-12 in a single concerted step, with the double bonds in the ring shifting position. Return of the proton to His 43 is inferred. Ser 17 is hydrogen bonded to His 43 and probably has a role in tuning the pKa of His 43, but this role is not yet explored in the literature.
Step 1. The nitrogen of one of the precorrin 8X rings deprotonates His43.
Step 2. The protonated ring then undergoes a sigmatropic rearrangement.
Step 3. His43 deprotonates the ring, resulting in the hydrogenobyrinate product.
Chemical components: intermediate terminated, pericyclic reaction, overall product formed, native state of enzyme regenerated, sigmatropic rearrangement, overall reactant used, intermediate formation, proton transfer
References: Crystal Structure of Precorrin-8x Methyl Mutase (PMID:11470433); Crystal structure of a predicted precorrin-8x methylmutase from Thermoplasma acidophilum. (PMID:15609338)

Catalytic residues:
- His43 (His43 in PDB 1f2v chain A, CATH 3.40.50.10230): hydrogen bond acceptor, hydrogen bond donor, proton acceptor, proton donor
